# (Gal)1 (GalNAc)1 (GlcNAc)1 (Ser/Thr)1
KEGG glycan G13153

Properties:
  Mass: 568.5 (Ser/Thr)
  Composition: (Gal)1 (GalNAc)1 (GlcNAc)1 (Ser/Thr)1

Reactions:
  UDP-N-acetyl-D-glucosamine + Thomsen-Friedenreich antigen <=> UDP + G13153 (R12705)

Pathways:
  Mucin type O-glycan biosynthesis (map00512)

References:
  Yeh JC et al. Novel sulfated lymphocyte homing receptors and their control by a Core1 extension beta 1,3-N-acetylglucosaminyltransferase. Cell 105:957-69 (2001) PMID:11439191
